Possible Homo sapiens genes, matched automatically to the figure's text: TNF, IKBKG, IL2, CHUK, IKBKB, NFKB1, HSPA9, HSPA5

Caption: Chaperone machinery influences the NF-kB pro-inflammatory signaling pathway. NF-kB, a dimer consisting of p50/p65 subunits is normally resident in the cytosol and is maintained in an inactive form by its inhibitor IkB. Stroke stimulates mitochondria to release reactive oxygen species (ROS) that activate the IkB kinase (IKK) complex. The activated IKK complex phosphorylates IkB and initiates its ubiquitination and degradation, exposing the nuclear localization signal on NF-kB. NF-kB then translocates to the nucleus and binds to the promoter region of genes expressing pro-inflammatory cytokines and IkB. HSP72 interacts with the IKK complex and several HSP70 family members (HSP70, GRP75 and GRP78), protects mitochondrial function, inhibits ROS production and NF-kB activation.
Paper: microRNA regulates chaperone network in cerebral ischemia. Yi-Bing Ouyang, et al. Transl Stroke Res. ;4(6):10.1007/s12975-013-0280-3. PMC3864745, Fig. 2
Pathway figure: Chaperone machinery influences the NF-kB pro-inflammatory signaling pathway
